# DOYNE HONEYCOMB RETINAL DYSTROPHY
Organism: Homo sapiens
Source: DisGeNet, disease

Members (3):
CFH, CFI, EFEMP1